PCBD1
Type: protein
Organism: Homo sapiens
Identifier: P61457
Protein name: Pterin-4-alpha-carbinolamine dehydratase

Targets:
- PCBD1 up-regulates the activity of HNF1B by binding. PMID 24204001
- PCBD1 increases the expression of FXYD2 by transcriptional regulation (indirect). PMID 24204001